MNXR150240: retinoid isomerohydrolase

Reaction: 11-cis-retinol + a fatty acid = an all-trans-retinyl ester + H2O
Not balanced or not checked.
Compounds:
- 11-cis-retinol (MNXM1363772; chebi:16302), C20H30O, charge 0, SMILES CC1=C(/C=C/C(C)=C/C=C\C(C)=C\CO)C(C)(C)CCC1
- a fatty acid (MNXM739618; metacycM:Fatty-Acids), CO2*, charge -1, SMILES [*]C(=O)[O-]
- an all-trans-retinyl ester (MNXM728433; chebi:63410), C21H29O2*, charge 0, SMILES [*]C(=O)OC/C=C(C)/C=C/C=C(C)/C=C/C1=C(C)CCCC1(C)C
- H2O (WATER; mnx:WATER), H2O, charge 0, SMILES [H]O[H]
EC numbers: 3.1.1.64 (retinoid isomerohydrolase)

The same reaction in each source database:
- MetaCyc RXN-12550: an all-trans-retinyl ester + H2O => 11-cis-retinol + a fatty acid + H+
